Left side:
- tetraphosphate [tetraphosphate(6−)]: CHEBI:747356; formula O13P4, charge -6
- H2O [water]: CHEBI:15377; formula H2O, charge 0; SMILES O
Right side:
- triphosphate [triphosphate(5−)]: CHEBI:18036; formula O10P3, charge -5; SMILES O=P([O-])([O-])OP(=O)([O-])OP(=O)([O-])[O-]
- phosphate [hydrogenphosphate]: CHEBI:43474; formula HO4P, charge -2; SMILES O=P([O-])([O-])O
- H(+) [hydron]: CHEBI:15378; formula H, charge 1; SMILES [H+]
Status: approved, chemically balanced.

Enzymes curated in Swiss-Prot (4 proteins, 4 organisms):
- Homo sapiens (Human): PRUNE1, Exopolyphosphatase PRUNE1 (Q86TP1; physiological direction left-to-right; experimental; PMID:18700747)
- Bos taurus (Bovine): PRUNE1, Exopolyphosphatase PRUNE1 (Q5E9Y6; physiological direction left-to-right; by similarity)
- Mus musculus (Mouse): Prune1, Exopolyphosphatase PRUNE1 (Q8BIW1; physiological direction left-to-right; by similarity)
- Rattus norvegicus (Rat): Prune1, Exopolyphosphatase PRUNE1 (Q6AYG3; physiological direction left-to-right; by similarity)

Literature: PMID:18700747

These participants make up RHEA:86811: tetraphosphate + H2O = triphosphate + phosphate + H(+)
Specific form of: [phosphate](n) + H2O = [phosphate](n-1) + phosphate + H(+) (RHEA:21528)
